TNFAIP3
Type: protein
Organism: Homo sapiens
Identifier: P21580
Protein name: Tumor necrosis factor alpha-induced protein 3

Targets:
TNFAIP3 down-regulates the activity of TRAF6 by deubiquitination. PMID 18164316
TNFAIP3 down-regulates the quantity of RIPK1 by ubiquitination. PMID 15258597